# CmbR regulon

Organism: Streptococcus pyogenes M1 GAS
Source: RegPrecise 3
Regulator type: Transcription factor
Regulation mode: repressor (activator)
Size: 4 genes in 2 operons
Method: comparative genomics reconstruction; positions are relative to the first gene's start codon

Regulated operons:
- dfpB-dfpA-panT. Site: TTGATAAAATATGACTATGAA at -16 (score 4.7). Genes: dfpB (SPy1221): Phosphopantothenoylcysteine synthetase (EC 6.3.2.5); dfpA (SPy1222): Phosphopantothenoylcysteine decarboxylase (EC 4.1.1.36); panT (SPy1223): Core component PanP of predicted pantothenate ECF transporter.
- gshT. Site: TTGATAGGAATCAATTATTAG at -75 (score 4.5). Genes: gshT (SPy0317): Predicted glutathione ABC transporter, substrate-binding protein.

Biological process: Cysteine metabolism
Effector: O-acetyl-L-serine
Regulator family: LysR
Regulator locus tag: SPy0824
Regulog: CmbR - Streptococcaceae
